MNXR164637: reaction in the MetaNetX namespace

Reaction: 4-amino-5-hydroxy-3-(all-trans-hexaprenyl)benzoate + 4 a reduced ferredoxin [iron-sulfur] cluster + 5 H(+) + O2 = 4 an oxidized ferredoxin [iron-sulfur] cluster + 3,4-dihydroxy-5-(all-trans-hexaprenyl)benzoate + NH4(+) + H2O
Mass and charge balanced.
Compounds:
- 4-amino-5-hydroxy-3-(all-trans-hexaprenyl)benzoate (MNXM147779; chebi:142619), C37H54NO3, charge -1, SMILES CC(C)=CCC/C(C)=C/CC/C(C)=C/CC/C(C)=C/CC/C(C)=C/CC/C(C)=C/CC1=CC(C(=O)[O-])=CC(O)=C1N
- a reduced ferredoxin [iron-sulfur] cluster (MNXM169; metacycM:Reduced-ferredoxins), Fe2S2*8, charge 1, SMILES [*][*][Fe+2]1([*][*])[S-2][Fe+3]([*][*])([*][*])[S-2]1
- H(+) (MNXM1; mnx:PROTON), H, charge 1, SMILES [H+]
- O2 (MNXM735438; chebi:15379), O2, charge 0, SMILES O=O
- an oxidized ferredoxin [iron-sulfur] cluster (MNXM178; metacycM:Oxidized-ferredoxins), Fe2S2*8, charge 2, SMILES [*][*][Fe+3]1([*][*])[S-2][Fe+3]([*][*])([*][*])[S-2]1
- 3,4-dihydroxy-5-(all-trans-hexaprenyl)benzoate (MNXM2783; chebi:58373), C37H53O4, charge -1, SMILES CC(C)=CCC/C(C)=C/CC/C(C)=C/CC/C(C)=C/CC/C(C)=C/CC/C(C)=C/CC1=CC(C(=O)[O-])=CC(O)=C1O
- NH4(+) (MNXM729302; chebi:28938), H4N, charge 1, SMILES [H][N+]([H])([H])[H]
- H2O (WATER; mnx:WATER), H2O, charge 0, SMILES [H]O[H]
EC numbers: 1.14.15.M57

The same reaction in each source database:
- MetaCyc RXN-20171: 3-all trans-hexaprenyl-4-amino-5-hydroxybenzoate + dioxygen + 4 a reduced ferredoxin [iron-sulfur] cluster + 5 H+ => 3-all trans-hexaprenyl-4,5-dihydroxybenzoate + 4 an oxidized ferredoxin [iron-sulfur] cluster + H2O + ammonium
